# ATP-dependent RNA helicase TDRD12
KEGG ortholog K18409
Symbol: TDRD12
EC: 5.6.2.5

Functional classification:
KEGG Orthology (KO) > Brite Hierarchies > Protein families: genetic information processing > Chromosome and associated proteins
Enzymes > 5. Isomerases > 5.6  Isomerases altering macromolecular conformation > 5.6.2  Enzymes altering nucleic acid conformation > 5.6.2.5  RNA 5'-3' helicase
Chromosome and associated proteins > Eukaryotic type > Gene silencing > piRNA pathway

Genes in model organisms:
Homo sapiens (human): TDRD12
Mus musculus (house mouse): Tdrd12
Drosophila melanogaster (fruit fly): SoYb
Rattus norvegicus (rat): Tdrd12
Danio rerio (zebrafish): tdrd12

Cross-references:
GO: 0032574

References:
Pandey RR et al. Tudor domain containing 12 (TDRD12) is essential for secondary PIWI interacting RNA biogenesis in mice. Proc Natl Acad Sci U S A 110:16492-7 (2013) doi:10.1073/pnas.1316316110
